Reactions and enzymes of one metabolic pathway
1. GDP-alpha-D-mannose + dolichyl phosphate = GDP + dolichyl beta-D-mannosyl phosphate
   enzyme: undecaprenyl-phosphate mannosyltransferase (EC 2.4.1.54); dolichyl-phosphate beta-D-mannosyltransferase (EC 2.4.1.83) [Homo sapiens DPM1; Mus musculus Dpm1; Saccharomyces cerevisiae S288C DPM1; Arabidopsis thaliana DPMS1]
   note: natural substrates
   ids: KEGG R01009; MetaCyc 2.4.1.83-RXN; SABIO-RK 1301; BRENDA BR44254
2. GDP-alpha-D-mannose + alpha-D-Man-(1rarr2)-alpha-D-Man-3-O-(Ser/Thr)-[protein] = alpha-D-Man-(1rarr2)-alpha-D-Man-(1rarr2)-alpha-D-Man-3-O-(Ser/Thr)-[protein] + GDP + H+
   enzyme:  (EC 2.4.1)
   note: natural substrates, protein
   ids: MetaCyc RXN-19015
3. GDP-alpha-D-mannose + alpha-D-Man-(1rarr2)-alpha-D-Man-(1rarr2)-alpha-D-Man-3-O-(Ser/Thr)-[protein] = alpha-D-Man-(1rarr3)-alpha-D-Man-(1rarr2)-alpha-D-Man-(1rarr2)-alpha-D-Man-3-O-(Ser/Thr)-[protein] + GDP + H+
   enzyme:  (EC 2.4.1)
   note: natural substrates, protein
   ids: MetaCyc RXN-19016
4. GDP-alpha-D-mannose + alpha-D-Man-(1rarr3)-alpha-D-Man-(1rarr2)-alpha-D-Man-(1rarr2)-alpha-D-Man-3-O-(Ser/Thr)-[protein] = alpha-D-Man-(1rarr3)-alpha-D-Man-(1rarr3)-alpha-D-Man-(1rarr2)-alpha-D-Man-(1rarr2)-alpha-D-Man-3-O-(Ser/Thr)-[protein] + GDP + H+
   enzyme:  (EC 2.4.1)
   note: natural substrates, protein
   ids: MetaCyc RXN-19017
5. GDP-alpha-D-mannose + alpha-D-Man-(1rarr3)-alpha-D-Man-(1rarr3)-alpha-D-Man-(1rarr2)-alpha-D-Man-(1rarr2)-alpha-D-Man-3-O-(Ser/Thr)-[protein] = alpha-D-Man-(1rarr3)-alpha-D-Man-(1rarr3)-[alpha-D-Man-6P-]-alpha-D-Man-(1rarr2)-alpha-D-Man-(1rarr2)-alpha-D-Man-3-O-(Ser/Thr)-[protein] + GMP + H+
   enzyme:  (EC 2.4.1)
   note: natural substrates, protein
   ids: MetaCyc RXN-22694
6. GDP-alpha-D-mannose + 3-O-(alpha-D-mannosyl)-(Ser/Thr)-[protein] = alpha-D-Man-(1rarr2)-alpha-D-Man-3-O-(Ser/Thr)-[protein] + GDP + H+
   enzyme:  (EC 2.4.1)
   note: natural substrates, protein
   ids: MetaCyc RXN3O-9783
7. dolichyl beta-D-mannosyl phosphate + [protein]-(L-serine/L-threonine) = dolichyl phosphate + 3-O-(alpha-D-mannosyl)-(Ser/Thr)-[protein] + H+
   enzyme: dolichyl-phosphate-mannose-protein mannosyltransferase (EC 2.4.1.109) [Homo sapiens POMT1, POMT2, TMEM260, TMTC1, TMTC2, TMTC3, TMTC4; Mus musculus Pomt1, Pomt2, Tmem260, Tmtc1, Tmtc2, Tmtc3, Tmtc4; Saccharomyces cerevisiae S288C PMT1, PMT2, PMT3, PMT4, PMT5, PMT6, PMT7]
   note: natural substrates, polymer, protein
   ids: MetaCyc 2.4.1.109-RXN
8. dolichyl beta-D-mannosyl phosphate = dolichyl beta-D-mannosyl phosphate
   enzyme: no enzyme assigned
   note: natural substrates, polymer
   ids: MetaCyc RXN-16594
Gene names in square brackets are Swiss-Prot proteins with that EC number.

Pathway: protein O-mannosylation I (yeast) (MetaCyc pathway; reactions matched in BKMS-react)